TAS2R50 (Homo sapiens): relations recorded in Comparative Toxicogenomics Database

TAS2R50 is affected by (+)-catechin [PMID 24763279]; amarogentin; andrographolide; crocidolite asbestos [PMID 17331233]; cyclosporin A [PMID 27989131]; ethanol [PMID 23378141]; folic acid [PMID 23378141]; methotrexate [PMID 24449571]; perfluorohexanesulfonic acid [PMID 25812627]; perfluorooctane-1-sulfonic acid [PMID 25812627].